Organism: Xanthomonas citri pv. citri (strain 306)

Sub-pathway: malonyl-CoA from acetyl-CoA
Step 1 of 1: Acetyl-coenzyme A carboxylase carboxyl transferase subunit alpha, gene accA (XAC1405), UniProt Q8PMM1, EC 2.1.3.15
  N(6)-carboxybiotinyl-L-lysyl-[protein] + acetyl-CoA = N(6)-biotinyl-L-lysyl-[protein] + malonyl-CoA [RHEA:54728]
  Location: Cytoplasm
  Evidence for the pathway: by sequence model
Step 1 of 1: Acetyl-coenzyme A carboxylase carboxyl transferase subunit beta, gene accD (XAC2715), UniProt Q8PJ30, EC 2.1.3.15
  N(6)-carboxybiotinyl-L-lysyl-[protein] + acetyl-CoA = N(6)-biotinyl-L-lysyl-[protein] + malonyl-CoA [RHEA:54728]
  Cofactors: Zn(2+)
  Location: Cytoplasm
  Function: Component of the acetyl coenzyme A carboxylase (ACC) complex. Biotin carboxylase (BC) catalyzes the carboxylation of biotin on its carrier protein (BCCP) and then the CO(2) group is transferred by the transcarboxylase to acetyl-CoA to form malonyl-CoA.
  Evidence for the pathway: by sequence model

Pathway: malonyl-CoA biosynthesis (lipid metabolism) in Xanthomonas citri pv. citri (strain 306).
